Possible Homo sapiens genes, matched automatically to the figure's text: SUCNR1, BNC1, PROKR1, GPRC5C, ANGPTL4, ANGPTL1, KRT14, MYRIP, GPR119, GPR55, BDKRB1, TRPC5, CLEC4A, TAS1R1

Caption: Endocrine system development and function. Pathway analysis of gene functions in broiler liver transcriptome in response to cyclic high ambient temperature. Red color shows up-regulation and green color shows down-regulation (IPA). White molecules are not differentially expressed, but are included to illustrate associations with significantly up- and down-regulated genes.
Paper: RNA-seq analysis of broiler liver transcriptome reveals novel responses to high ambient temperature. Derrick J Coble, et al. BMC Genomics. 2014;15(1):1084. PMC4299486, Figure 2
Pathway figure: Endocrine system development and function
